Pathway: peptidoglycan recycling
Organism: Nostoc sp. (strain PCC 7120 / SAG 25.82 / UTEX 2576)

Class: Cell wall biogenesis

Member: Anhydro-N-acetylmuramic acid kinase, gene anmK (all4520), UniProt Q8YNP4, EC 2.7.1.170
  1,6-anhydro-N-acetyl-beta-muramate + ATP + H2O = N-acetyl-D-muramate 6-phosphate + ADP + H(+) [RHEA:24952]
  Function: Catalyzes the specific phosphorylation of 1,6-anhydro-N-acetylmuramic acid (anhMurNAc) with the simultaneous cleavage of the 1,6-anhydro ring, generating MurNAc-6-P. Is required for the utilization of anhMurNAc either imported from the medium or derived from its own cell wall murein, and thus plays a role in cell wall recycling.
  Evidence for the pathway: by sequence model
